EC 1.14.12.14: 2-aminobenzenesulfonate 2,3-dioxygenase

Other names: 2-aminosulfobenzene 2,3-dioxygenase
Class: Oxidoreductases (EC 1.-.-.-) > Acting on paired donors, with incorporation or reduction of molecular oxygen. The oxygen incorporated need not be derived from O2 (EC 1.14.-.-) > With NADH or NADPH as one donor, and incorporation of two atoms of oxygen into one donor (EC 1.14.12.-)
Reaction catalysed:
- 2-aminobenzenesulfonate + NADH + O2 + 2 H(+) = 2,3-dihydroxybenzenesulfonate + NH4(+) + NAD(+)
Rhea reactions: 2-aminobenzenesulfonate + NADH + O2 + 2 H(+) = 2,3-dihydroxybenzenesulfonate + NH4(+) + NAD(+) (RHEA:23468)
Cofactors recorded on its proteins: [2Fe-2S] cluster (1), Fe cation (1)

Swiss-Prot proteins (2 in 1 organisms):
- Alcaligenes sp: absAa (Q9RBG5), absAb (Q9RBG4)
